A biochemical reaction

[Equation]
(2S,3S)-Flavan-3-ol + 2 NADP+ <=> Anthocyanidin with a 3-hydroxy group + 2 NADPH + H+

[Compounds]
* NADPH (C00005, C21H30N7O17P3)
* NADP+ (C00006, C21H29N7O17P3)
* H+ (C00080, H)
* (2S,3S)-Flavan-3-ol (C21380, C15H14O2)
* Anthocyanidin with a 3-hydroxy group (C21381, C15H11O2)

[Substrate-product pairs]
* (2S,3S)-Flavan-3-ol / Anthocyanidin with a 3-hydroxy group (RC01553)

This reaction is (2S)-flavan-3-ol:NADP+ oxidoreductase.
KEGG reaction R11427

[Enzymes]
* anthocyanidin reductase [(2S)-flavan-3-ol-forming] (EC 1.3.1.112)

[Cross-references]
* RHEA: 51423
